Biochemical steps involving P5C/GGS intermediates
Role of Δ1-Pyrroline-5-Carboxylate Dehydrogenase Supports Mitochondrial Metabolism and Host-Cell Invasion of Trypanosoma cruzi. Brian S. Mantilla, et al. J Biol Chem. 2015 Mar 20;290(12):7767-7790. PMC4367278, F6

Biochemical steps involving P5C/γGS intermediates. The proline-glutamate interconversion pathway in T. cruzi involves two enzymatic steps in either the catabolic or biosynthetic pathway. l-Proline is oxidized to P5C by the FAD-dependent proline dehydrogenase (TcPRODH) (1.5.99.8) (UniProtKB code number F2WVH3). The reduction of P5C in proline is mediated by the enzyme P5C-reductase (TcP5CDR) (EC 1.5.1.2) (K4EAX2) and is coupled to NADPH oxidation. The reduction of glutamic acid into P5C requires two steps as follows. (i) Glutamic acid is first activated by an ATP-dependent kinase to produce glutamyl 1-phosphate, which is in turn converted to γGS by the NADPH-dependent P5C synthetase (TcP5CS) (EC 2.7.2.11) (K4E0F1). γGS is the equilibrium form of P5C in aqueous medium. (ii) carbonyl moiety of γGS is further oxidized to glutamic acid concomitantly with reduction of NAD(P)H by P5C-dehydrogenase (EC 1.5.1.1) () (Q4DRT8), which is the enzyme investigated in this study.
